MNXR206682: reaction in the MetaNetX namespace

Reaction: 5-oxo-12(S)-hydroxy-eicosa-2E,8E,10E,14Z-tetraenoyl-CoA + H2O2 = 5-oxo-12(S)-hydroxy-eicosa-8E,10E,14Z-trienoyl-CoA + O2
Mass and charge balanced.

The same reaction in each source database:
- VMH RE3341M: O2 + 5-oxo-12(S)-hydroxy-eicosa-8E,10E,14Z-trienoyl-CoA => Hydrogen peroxide + 5-oxo-12(S)-hydroxy-eicosa-2E,8E,10E,14Z-tetraenoyl-CoA
- VMH RE3341X: O2 + 5-oxo-12(S)-hydroxy-eicosa-8E,10E,14Z-trienoyl-CoA => Hydrogen peroxide + 5-oxo-12(S)-hydroxy-eicosa-2E,8E,10E,14Z-tetraenoyl-CoA
